ic_1306: Alternate Carbon Metabolism
Organism: Escherichia coli CFT073
171 reactions and 149 genes.

1. Alpha-amylase (AAMYL)
   1,4-alpha-D-glucan => Maltohexaose  (cytosol)
   Genes: C_RS11100

2. Amylomaltase (maltohexaose) (AMALT4), EC 2.4.1.25
   Maltose + Maltohexaose => D-Glucose + Maltoheptaose  (cytosol)
   Genes: C_RS19850

3. D-glucose O-acetyltransferase (GLCATr), EC 2.3.1.79
   Acetyl-CoA + D-Glucose <=> 6-Acetyl-D-glucose + CoA  (cytosol)
   Genes: C_RS02650

4. Xylose isomerase (XYLI2), EC 5.3.1.5
   D-Glucose <=> D-Fructose  (cytosol)
   Genes: C_RS20720

5. Hexokinase (D-fructose:ATP) (HEX7), EC 2.7.1.1, 2.7.1.4
   ATP + D-Fructose => ADP + D-Fructose 6-phosphate + H+  (cytosol)
   Genes: C_RS02325

6. Allulose 6-phosphate epimerase (ALLULPE), EC 5.1.3.-
   Allulose 6-phosphate <=> D-Fructose 6-phosphate  (cytosol)
   Genes: C_RS24075

7. D-fructose 6-phosphate phosphatase (F6PP)
   D-Fructose 6-phosphate + H2O => D-Fructose + Phosphate  (cytosol)
   Genes: C_RS04285

8. Mannose-6-phosphate isomerase (MAN6PI), EC 5.3.1.8
   D-Mannose 6-phosphate <=> D-Fructose 6-phosphate  (cytosol)
   Genes: C_RS09455

9. Mannitol-1-phosphate 5-dehydrogenase (M1PD), EC 1.1.1.17
   D-Mannitol 1-phosphate + NAD+ <=> D-Fructose 6-phosphate + H+ + NADH  (cytosol)
   Genes: C_RS20870

10. Sorbitol-6-phosphate dehydrogenase (SBTPD), EC 1.1.1.140
   NAD+ + D-Sorbitol 6-phosphate <=> D-Fructose 6-phosphate + H+ + NADH  (cytosol)
   Genes: C_RS15505

11. Maltodextrin phosphorylase (maltoheptaose) (MLTP3), EC 2.4.1.1
   Maltoheptaose + Phosphate <=> D-Glucose 1-phosphate + Maltohexaose  (cytosol)
   Genes: C_RS19855

12. Maltodextrin phosphorylase (maltopentaose) (MLTP1), EC 2.4.1.1
   Maltopentaose + Phosphate <=> D-Glucose 1-phosphate + Maltotetraose  (cytosol)
   Genes: C_RS19855

13. Maltodextrin phosphorylase (maltohexaose) (MLTP2), EC 2.4.1.1
   Maltohexaose + Phosphate <=> D-Glucose 1-phosphate + Maltopentaose  (cytosol)
   Genes: C_RS19855

14. Phosphoglucomutase (PGMT), EC 5.4.2.2, 5.4.2.8, 5.4.2.5
   D-Glucose 1-phosphate <=> D-Glucose 6-phosphate  (cytosol)
   Genes: C_RS15420 or C_RS03645

15. Alpha,alpha-trehalose-phosphate synthase (UDP-forming) (TRE6PS), EC 2.4.1.15
   D-Glucose 6-phosphate + UDPglucose => H+ + Alpha,alpha'-Trehalose 6-phosphate + UDP  (cytosol)
   Genes: C_RS10935

16. Trehalose-phosphatase (TRE6PP), EC 3.1.3.12
   H2O + Alpha,alpha'-Trehalose 6-phosphate => Phosphate + Trehalose  (cytosol)
   Genes: C_RS10940

17. Alpha,alpha-trehalase (TREH), EC 3.2.1.28
   H2O + Trehalose => 2 D-Glucose  (cytosol)
   Genes: C_RS20460

18. Trehalose-6-phosphate hydrolase (TRE6PH), EC 3.2.1.93, 3.2.1.122
   H2O + Alpha,alpha'-Trehalose 6-phosphate => D-Glucose 6-phosphate + D-Glucose  (cytosol)
   Genes: C_RS25205

19. UDPglucose--hexose-1-phosphate uridylyltransferase (UGLT), EC 2.7.7.12
   Alpha-D-Galactose 1-phosphate + UDPglucose <=> D-Glucose 1-phosphate + UDPgalactose  (cytosol)
   Genes: C_RS03950

20. UDPglucose 4-epimerase (UDPG4E), EC 5.1.3.2
   UDPglucose <=> UDPgalactose  (cytosol)
   Genes: C_RS03955

21. Amylomaltase (maltopentaose) (AMALT3), EC 2.4.1.25
   Maltose + Maltopentaose => D-Glucose + Maltohexaose  (cytosol)
   Genes: C_RS19850

22. Maltodextrin glucosidase (maltohexaose) (MLTG4), EC 3.2.1.20
   H2O + Maltohexaose => D-Glucose + Maltopentaose  (cytosol)
   Genes: C_RS02365

23. Maltodextrin glucosidase (maltopentaose) (MLTG3), EC 3.2.1.20, 3.2.1.74
   H2O + Maltopentaose => D-Glucose + Maltotetraose  (cytosol)
   Genes: C_RS02365

24. Amylomaltase (maltotetraose) (AMALT2), EC 2.4.1.25
   Maltose + Maltotetraose => D-Glucose + Maltopentaose  (cytosol)
   Genes: C_RS19850

25. Maltodextrin glucosidase (maltotetraose) (MLTG2)
   H2O + Maltotetraose => D-Glucose + Maltotriose  (cytosol)
   Genes: C_RS02365

26. Amylomaltase (maltotriose) (AMALT1), EC 2.4.1.25
   Maltose + Maltotriose => D-Glucose + Maltotetraose  (cytosol)
   Genes: C_RS19850

27. Maltodextrin glucosidase (maltotriose) (MLTG1), EC 3.2.1.20
   H2O + Maltotriose => D-Glucose + Maltose  (cytosol)
   Genes: C_RS02365

28. Maltose O-acetyltransferase (MALTATr), EC 2.3.1.79
   Acetyl-CoA + Maltose <=> Acetyl-maltose + CoA  (cytosol)
   Genes: C_RS02650

29. Maltodextrin glucosidase (maltoheptaose) (MLTG5), EC 3.2.1.20
   H2O + Maltoheptaose => D-Glucose + Maltohexaose  (cytosol)
   Genes: C_RS02365

30. Alpha-amylase (periplasm) (AAMYLpp)
   1,4-alpha-D-glucan => Maltohexaose  (periplasm)
   Genes: C_RS20750

31. Arbutin 6-phosphate glucohydrolase (AB6PGH), EC 3.2.1.86
   Arbutin 6-phosphate + H2O => D-Glucose 6-phosphate + Hydroquinone  (cytosol)
   Genes: C_RS16540

32. Acetyl-CoA:acetoacetyl-CoA transferase (ACACCT), EC 2.8.3.9, 2.8.3.8
   Acetoacetate + Acetyl-CoA => Acetoacetyl-CoA + Acetate  (cytosol)
   Genes: C_RS13110 and C_RS13115

33. Arabinose-5-phosphate isomerase (A5PISO), EC 5.3.1.13
   D-Ribulose 5-phosphate <=> D-Arabinose 5-phosphate  (cytosol)
   Genes: C_RS18760 or C_RS15520

34. Adenosine hydrolase (ADNUC), EC 3.2.2.8, 3.2.2.7, 3.2.2.1
   Adenosine + H2O => Adenine + D-Ribose  (cytosol)
   Genes: rihC

35. Ribokinase (RBK), EC 2.7.1.15
   ATP + D-Ribose => ADP + H+ + Alpha-D-Ribose 5-phosphate  (cytosol)
   Genes: C_RS22060

36. Phosphopentomutase (PPM), EC 5.4.2.7, 5.4.2.2
   Alpha-D-Ribose 1-phosphate <=> Alpha-D-Ribose 5-phosphate  (cytosol)
   Genes: C_RS19655 or C_RS25830

37. Ribose 5-phosphate phosphatase (R5PP)
   H2O + Alpha-D-Ribose 5-phosphate => Phosphate + D-Ribose  (cytosol)
   Genes: C_RS04285

38. N-acetylmuramate 6-phosphate hydrolase (ACM6PH), EC 4.2.1.126
   N-acetylmuramate 6-phosphate + H2O => N-Acetyl-D-glucosamine 6-phosphate + D-Lactate  (cytosol)
   Genes: C_RS14070

39. N-acetylglucosamine-6-phosphate deacetylase (AGDC), EC 3.5.1.25
   N-Acetyl-D-glucosamine 6-phosphate + H2O => Acetate + D-Glucosamine 6-phosphate  (cytosol)
   Genes: C_RS03530

40. Glucosamine-6-phosphate deaminase (G6PDA), EC 3.5.99.6
   D-Glucosamine 6-phosphate + H2O => D-Fructose 6-phosphate + Ammonium  (cytosol)
   Genes: C_RS03535

41. N-acetylmannosamine 6-phosphate epimerase (AMANAPEr), EC 5.1.3.9
   N-Acetyl-D-mannosamine 6-phosphate <=> N-Acetyl-D-glucosamine 6-phosphate  (cytosol)
   Genes: C_RS18855

42. N-Acetylneuraminate lyase (ACNML), EC 4.1.3.3
   N-Acetylneuraminate => N-Acetyl-D-mannosamine + Pyruvate  (cytosol)
   Genes: C_RS18865

43. N-acetyl-D-mannosamine kinase (AMANK), EC 2.7.1.60
   N-Acetyl-D-mannosamine + ATP => N-Acetyl-D-mannosamine 6-phosphate + ADP + H+  (cytosol)
   Genes: C_RS18850

44. Methylisocitrate lyase (MCITL2), EC 4.1.3.30
   Methylisocitrate <=> Pyruvate + Succinate  (cytosol)
   Genes: C_RS02100

45. Propanoyl-CoA: succinate CoA-transferase (PPCSCT), EC 2.8.3.1
   Propanoyl-CoA + Succinate => Propionate (n-C3:0) + Succinyl-CoA  (cytosol)
   Genes: C_RS16610

46. Acetate-CoA ligase (ADP-forming) (ACCOAL), EC 6.2.1.13
   ATP + CoA + Propionate (n-C3:0) => ADP + Phosphate + Propanoyl-CoA  (cytosol)
   Genes: C_RS23960

47. 2-methylcitrate synthase (MCITS), EC 2.3.3.5
   H2O + Oxaloacetate + Propanoyl-CoA => 2-Methylcitrate + CoA + H+  (cytosol)
   Genes: C_RS02105

48. 2-methylcitrate dehydratase (MCITD), EC 4.2.1.79
   2-Methylcitrate => Cis-2-Methylaconitate + H2O  (cytosol)
   Genes: C_RS02110

49. 2-methylisocitrate dehydratase (MICITDr), EC 4.2.1.99
   Cis-2-Methylaconitate + H2O <=> Methylisocitrate  (cytosol)
   Genes: C_RS00690

50. Phosphate acetyltransferase (PTA2), EC 2.3.1.8, 2.3.1.222
   Phosphate + Propanoyl-CoA => CoA + Propanoyl phosphate  (cytosol)
   Genes: C_RS13475

51. Propionate kinase (PPAKr), EC 2.7.2.15
   ADP + Propanoyl phosphate <=> ATP + Propionate (n-C3:0)  (cytosol)
   Genes: C_RS21390

52. Methylmalonyl-CoA mutase (MMM)
   Succinyl-CoA => (S)-Methylmalonyl-CoA  (cytosol)
   Genes: C_RS16610

53. Methylmalonyl-CoA mutase (MMM2), EC 5.4.99.2
   Succinyl-CoA => (R)-Methylmalonyl-CoA  (cytosol)
   Genes: C_RS16610

54. Aldehyde dehydrogenase (butanal, NAD) (ALDD4)
   Butanal + H2O + NAD+ => Butyrate (n-C4:0) + 2 H+ + NADH  (cytosol)

55. Acetyl-CoA:butyrate-CoA transferase (BUTCT), EC 2.8.3.8
   Acetyl-CoA + Butyrate (n-C4:0) => Acetate + Butanoyl-CoA  (cytosol)
   Genes: C_RS13110 and C_RS13115

56. Alcohol dehydrogenase (glycerol) (ALCD19), EC 1.1.1.72, 1.1.1.21
   D-Glyceraldehyde + H+ + NADH <=> Glycerol + NAD+  (cytosol)
   Genes: C_RS02160

57. Glycerol dehydrogenase (GLYCDx), EC 1.1.1.6
   Glycerol + NAD+ => Dihydroxyacetone + H+ + NADH  (cytosol)
   Genes: gldA [C_RS23180]

58. Dihydroxyacetone phosphotransferase (DHAPT), EC 2.7.1.121
   Dihydroxyacetone + Phosphoenolpyruvate => Dihydroxyacetone phosphate + Pyruvate  (cytosol)
   Genes: C_RS07740 and C_RS07735 and C_RS07730 and C_RS14015 and C_RS14020

59. L-fuculose 1-phosphate aldolase (FCLPA), EC 4.1.2.17
   L-Fuculose 1-phosphate <=> Dihydroxyacetone phosphate + L-Lactaldehyde  (cytosol)
   Genes: C_RS15685 or C_RS15980

60. Glycerol-3-phosphate dehydrogenase (NADP) (G3PD2), EC 1.1.1.94
   Glycerol 3-phosphate + NADP+ <=> Dihydroxyacetone phosphate + H+ + NADPH  (cytosol)
   Genes: C_RS20925

61. Tagatose-bisphosphate aldolase (TGBPA), EC 4.1.2.40
   D-Tagatose 1,6-biphosphate <=> Dihydroxyacetone phosphate + Glyceraldehyde 3-phosphate  (cytosol)
   Genes: (C_RS18445 and C_RS18480) or (C_RS12430 and C_RS12435)

62. Rhamnulose-1-phosphate aldolase (RMPA), EC 4.1.2.19
   L-Rhamnulose 1-phosphate <=> Dihydroxyacetone phosphate + L-Lactaldehyde  (cytosol)
   Genes: C_RS22930

63. Lactaldehyde dehydrogenase (LCADi), EC 1.2.1.22
   H2O + L-Lactaldehyde + NAD+ => 2 H+ + L-Lactate + NADH  (cytosol)
   Genes: C_RS08645

64. Lacaldehyde reductase (S-propane-1,2-diol forming) (LCARS), EC 1.1.1.77
   H+ + L-Lactaldehyde + NADH <=> (S)-Propane-1,2-diol + NAD+  (cytosol)
   Genes: C_RS15975

65. Glycerol kinase (GLYK), EC 2.7.1.30
   ATP + Glycerol => ADP + Glycerol 3-phosphate + H+  (cytosol)
   Genes: C_RS23055

66. Glycerol-3-phosphatase (G3PT), EC 3.1.3.2, 3.1.3.21
   Glycerol 3-phosphate + H2O => Glycerol + Phosphate  (cytosol)
   Genes: C_RS04285

67. Aldehyde dehydrogenase (propanal, NADP) (ALDD3y)
   H2O + NADP+ + Propanal => 2 H+ + NADPH + Propionate (n-C3:0)  (cytosol)
   Genes: C_RS20825

68. Allose kinase (ALLK), EC 2.7.1.55
   D-Allose + ATP => ADP + D-Allose 6-phosphate + H+  (cytosol)
   Genes: C_RS24070

69. Allose 6-phosphate isomerase (ALLPI), EC 5.3.1.6
   D-Allose 6-phosphate <=> Allulose 6-phosphate  (cytosol)
   Genes: C_RS24100

70. Allantoate amidohydrolase (ALLTAMH), EC 3.5.3.9
   Allantoate + 2 H2O + 2 H+ => CO2 + 2 Ammonium + (-)-Ureidoglycolate  (cytosol)
   Genes: C_RS02910

71. Ureidoglycolate dehydrogenase (URDGLYCD), EC 1.1.1.154, 1.1.1.350
   NAD+ + (-)-Ureidoglycolate => H+ + NADH + Oxalureate  (cytosol)
   Genes: C_RS02915

72. Altronate hydrolase (ALTRH), EC 4.2.1.7
   D-Altronate => 2-Dehydro-3-deoxy-D-gluconate + H2O  (cytosol)
   Genes: C_RS18275

73. 2-dehydro-3-deoxygluconokinase (DDGLK), EC 2.7.1.45, 2.7.1.178
   2-Dehydro-3-deoxy-D-gluconate + ATP => 2-Dehydro-3-deoxy-D-gluconate 6-phosphate + ADP + H+  (cytosol)
   Genes: C_RS20500

74. L-arabinose isomerase (ARAI), EC 5.3.1.4, 5.3.1.5
   L-Arabinose <=> L-Ribulose  (cytosol)
   Genes: C_RS00345

75. L-ribulokinase (L-ribulose) (RBK_L1), EC 2.7.1.16
   ATP + L-Ribulose => ADP + H+ + L-Ribulose 5-phosphate  (cytosol)
   Genes: C_RS00350

76. L-ribulose-phosphate 4-epimerase (RBP4E), EC 5.1.3.4
   L-Ribulose 5-phosphate <=> D-Xylulose 5-phosphate  (cytosol)
   Genes: C_RS24970 or C_RS20820 or C_RS00340

77. L-ascorbate 6-phosphate lactonase (ASCBPL), EC 3.1.1.-
   L-ascorbate-6-phosphate + H2O => 3-keto-L-gulonate-6-phosphate + H+  (cytosol)
   Genes: C_RS24940

78. 3-keto-L-gulonate 6-phosphate decarboxylase (KG6PDC), EC 4.1.1.85
   3-keto-L-gulonate-6-phosphate + H+ => CO2 + L-Xylulose 5-phosphate  (cytosol)
   Genes: ulaD [C_RS24960] or sgbH [C_RS20810]

79. L-xylulose 5-phosphate 3-epimerase (X5PL3E), EC 5.-.-.-, 5.1.3.22
   L-Xylulose 5-phosphate => L-Ribulose 5-phosphate  (cytosol)
   Genes: C_RS24965

80. Cytidine hydrolase (CYTDH), EC 3.2.2.3, 3.2.2.8
   Cytidine + H2O => Cytosine + D-Ribose  (cytosol)
   Genes: rihB [C_RS12790] or C_RS03420 or rihC

81. 2,3-diaminopropionate amonnia lyase (DAPAL), EC 4.3.1.15
   2,3-diaminopropionate + H2O => 2 Ammonium + Pyruvate  (cytosol)
   Genes: C_RS16380

82. 2,5-diketo-D-gluconate reductase (NADH) (DKGLCNR2x)
   2,5-diketo-D-gluconate + H+ + NADH => 5-Dehydro-D-gluconate + NAD+  (cytosol)
   Genes: C_RS20660

83. 5-dehydro-D-gluconate reductase (5DGLCNR), EC 1.1.1.69
   5-Dehydro-D-gluconate + H+ + NADPH <=> D-Gluconate + NADP+  (cytosol)
   Genes: C_RS25335

84. Gluconokinase (GNK), EC 2.7.1.12
   ATP + D-Gluconate => 6-Phospho-D-gluconate + ADP + H+  (cytosol)
   Genes: idnK [C_RS25345] or gntK [C_RS20000]

85. L-indonate 5-dehydrogenase (NADP) (IDOND2), EC 1.1.1.264
   5-Dehydro-D-gluconate + H+ + NADPH => L-Idonate + NADP+  (cytosol)
   Genes: C_RS25340

86. L-idonate 5-dehydrogenase (IDOND), EC 1.1.1.264, 1.1.1.366
   5-Dehydro-D-gluconate + H+ + NADH <=> L-Idonate + NAD+  (cytosol)
   Genes: C_RS25340

87. 2,5-diketo-D-gluconate reductase (NADPH) (DKGLCNR2y), EC 1.1.1.215
   2,5-diketo-D-gluconate + H+ + NADPH => 5-Dehydro-D-gluconate + NADP+  (cytosol)
   Genes: C_RS20660

88. Diacetylchitobiose-6-phosphate hydrolase (DC6PH)
   Diacetylchitobiose-6-phosphate + H2O => N-Acetyl-D-glucosamine 6-phosphate + N-Acetyl-D-glucosamine  (cytosol)
   Genes: C_RS10080

89. 2,5-diketo-D-gluconate reductase (DKGLCNR1)
   2,5-diketo-D-gluconate + H+ + NADPH => 2-Dehydro-L-gulonate + NADP+  (cytosol)
   Genes: C_RS01150 or C_RS17790

90. 2-Dehydro-L-gulonate reductase to gluconate (NADH) (2DGULRGx)
   2-Dehydro-L-gulonate + H+ + NADH => D-Gluconate + NAD+  (cytosol)
   Genes: C_RS20660

91. 2-Dehydro-L-gulonate reductase to gluconate (NADPH) (2DGULRGy)
   2-Dehydro-L-gulonate + H+ + NADPH => D-Gluconate + NADP+  (cytosol)
   Genes: C_RS20660

92. 2-dehydro-L-gulonate reductase (NADH) (2DGULRx)
   2-Dehydro-L-gulonate + H+ + NADH => L-Idonate + NAD+  (cytosol)
   Genes: C_RS20660

93. 2-dehydro-L-gulonate reductase (NADPH) (2DGULRy)
   2-Dehydro-L-gulonate + H+ + NADPH => L-Idonate + NADP+  (cytosol)
   Genes: C_RS20660

94. Dihydropteridine reductase (DHPTDNR), EC 1.5.1.34
   6,7-Dihydropteridine + 3 H+ + NADPH => NADP+ + 5,6,7,8-tetrahydropteridine  (cytosol)
   Genes: C_RS03075 Closed in the default model.

95. Dihydropteridine reductase (NADH) (DHPTDNRN), EC 1.5.1.34
   6,7-Dihydropteridine + 3 H+ + NADH => NAD+ + 5,6,7,8-tetrahydropteridine  (cytosol)
   Genes: C_RS03075 Closed in the default model.

96. 2,3 dioxo-L-gulonate reductase (DOGULNR), EC 1.1.1.130
   2,3-Dioxo-L-gulonate + H+ + NADH => 3-Dehydro-L-gulonate + NAD+  (cytosol)
   Genes: C_RS20775

97. 3-keto-L-gulonate kinase (3KGK), EC 2.7.1.53
   3-Dehydro-L-gulonate + ATP => 3-keto-L-gulonate-6-phosphate + ADP + H+  (cytosol)
   Genes: C_RS20805

98. D(-)-tartrate dehydratase (DTARTD), EC 4.2.1.81
   D-tartrate => H2O + Oxaloacetate  (cytosol)
   Genes: C_RS09450

99. L-fucose isomerase (FCI), EC 5.3.1.3
   L-Fucose <=> L-fuculose  (cytosol)
   Genes: C_RS15990

100. Galactonate dehydratase (GALCTND), EC 4.2.1.140, 4.2.1.6
   D-Galactonate => 2-Dehydro-3-deoxy-D-galactonate + H2O  (cytosol)
   Genes: dgoD

101. 2-dehydro-3-deoxygalactonokinase (DDGALK), EC 2.7.1.58, 2.7.1.178
   2-Dehydro-3-deoxy-D-galactonate + ATP => 2-Dehydro-3-deoxy-D-galactonate 6-phosphate + ADP + H+  (cytosol)
   Genes: C_RS21765

102. Galactarate dehydratase (GALCTD), EC 4.2.1.42
   D-Galactarate => 5-Dehydro-4-deoxy-D-glucarate + H2O  (cytosol)
   Genes: C_RS18425

103. 5-dehydro-4-deoxyglucarate aldolase (GLCRAL), EC 4.1.2.20
   5-Dehydro-4-deoxy-D-glucarate => 2-Hydroxy-3-oxopropanoate + Pyruvate  (cytosol)
   Genes: C_RS18415

104. Hydroxypyruvate isomerase (HPYRI), EC 5.3.1.22
   Hydroxypyruvate <=> 2-Hydroxy-3-oxopropanoate  (cytosol)
   Genes: C_RS02875

105. Tartronate semialdehyde reductase (TRSARr), EC 1.1.1.60
   2-Hydroxy-3-oxopropanoate + H+ + NADH <=> (R)-Glycerate + NAD+  (cytosol)
   Genes: C_RS02880 or C_RS18410

106. L-galactonate oxidoreductase (GALCTLO), EC 1.1.1.
   L-Galactonate + NAD+ => H+ + NADH + D-Tagaturonate  (cytosol)
   Genes: C_RS25685

107. Glucuronate isomerase (D-galacturonate) (GUI2), EC 5.3.1.12
   D-Galacturonate <=> D-Tagaturonate  (cytosol)
   Genes: C_RS18280

108. Tagaturonate reductase (TAGURr), EC 1.1.1.58
   D-Altronate + NAD+ <=> H+ + NADH + D-Tagaturonate  (cytosol)
   Genes: uxaB

109. Fructose-1-phosphate kinase (FRUK), EC 2.7.1.56
   ATP + D-Fructose 1-phosphate => ADP + D-Fructose 1,6-bisphosphate + H+  (cytosol)
   Genes: C_RS12820

110. Aldose-1-epimerase (GALM2pp), EC 5.1.3.3
   Beta D-Galactose => D-Galactose  (periplasm)
   Genes: C_RS03940

111. Glycerol-2-phosphate phosphatase (G2PP), EC 3.1.3.19
   Glycerol 2-phosphate + H2O => Glycerol + Phosphate  (cytosol)
   Genes: C_RS14520

112. Glycerol 2-phosphate phosphatase (periplasmic) (G2PPpp), EC 3.1.3.19
   Glycerol 2-phosphate + H2O => Glycerol + Phosphate  (periplasm)
   Genes: C_RS23880

113. A-galactosidase (melibiose) (GALS3), EC 3.2.1.22
   H2O + Melibiose => D-Galactose + D-Glucose  (cytosol)
   Genes: C_RS24250

114. Galactokinase (GALKr), EC 2.7.1.6
   ATP + D-Galactose <=> ADP + Alpha-D-Galactose 1-phosphate + H+  (cytosol)
   Genes: C_RS12195 or C_RS03945

115. Glucarate dehydratase (GLCRD), EC 4.2.1.40
   D-Glucarate => 5-Dehydro-4-deoxy-D-glucarate + H2O  (cytosol)
   Genes: C_RS15915 or gudD

116. Galactitol-1-phosphate dehydrogenase (GLTPD), EC 1.1.1.251
   Galactitol 1-phosphate + NAD+ <=> H+ + NADH + D-Tagatose 6-phosphate  (cytosol)
   Genes: C_RS12410

117. Phosphofructokinase (PFK_2), EC 2.7.1.11, 2.7.1.144, 2.7.1.56
   ATP + D-Tagatose 6-phosphate => ADP + H+ + D-Tagatose 1,6-biphosphate  (cytosol)
   Genes: C_RS23005

118. Glucuronate isomerase (D-glucuronate) (GUI1), EC 5.3.1.12
   D-Glucuronate <=> D-Fructuronate  (cytosol)
   Genes: C_RS18280

119. Mannonate oxidoreductase (MANAO), EC 1.1.1.57
   D-Mannonate + NAD+ <=> D-Fructuronate + H+ + NADH  (cytosol)
   Genes: C_RS25510

120. Hydroxypyruvate reductase (NADH) (HPYRRx), EC 1.1.1.26, 1.1.1.29, 1.1.1.81
   H+ + Hydroxypyruvate + NADH => (R)-Glycerate + NAD+  (cytosol)
   Genes: C_RS06080 or C_RS20660

121. Hydroxypyruvate reductase (NADPH) (HPYRRy), EC 1.1.1.79, 1.1.1.81
   H+ + Hydroxypyruvate + NADPH => (R)-Glycerate + NADP+  (cytosol)
   Genes: C_RS06080 or C_RS20660

122. Acetyl-CoA:hexanoate-CoA transferase (HXCT), EC 2.8.3.8
   Acetyl-CoA + Hexanoate (n-C6:0) => Acetate + Hexanoyl-CoA (n-C6:0CoA)  (cytosol)
   Genes: C_RS13110 and C_RS13115

123. B-galactosidase (LACZ), EC 3.2.1.23, 3.2.1.108
   H2O + Lactose => D-Galactose + D-Glucose  (cytosol)
   Genes: lacZ [C_RS02140]

124. B-galactosidase (LACZpp), EC 3.2.1.23, 3.2.1.108
   H2O + Lactose => D-Galactose + D-Glucose  (periplasm)
   Genes: C_RS12630

125. Lyxose isomerase (LYXI), EC 5.3.1.-
   L-Lyxose => L-Xylulose  (cytosol)
   Genes: C_RS22935

126. L-xylulokinase (XYLK2), EC 2.7.1.53
   ATP + L-Xylulose => ADP + H+ + L-Xylulose 5-phosphate  (cytosol)
   Genes: C_RS00350 or C_RS20805

127. Malate decarboxylating oxidoreductase (decarboxylating) (MALDDH), EC 1.1.1.83
   D-Malate + NAD+ => CO2 + NADH + Pyruvate  (cytosol)
   Genes: C_RS10440

128. D-mannonate hydrolyase (MNNH), EC 4.2.1.8
   D-Mannonate => 2-Dehydro-3-deoxy-D-gluconate + H2O  (cytosol)
   Genes: C_RS25505

129. 2-Oxobutanoate formate lyase (OBTFL), EC 2.3.1.54
   2-Oxobutanoate + CoA => Formate + Propanoyl-CoA  (cytosol)
   Genes: ((C_RS04905 and pflB) and C_RS14735) or (C_RS04905 and pflB) or (C_RS04905 and C_RS18375)

130. Formyl-CoA Transferase (FORCT), EC 2.8.3.16
   Formyl-CoA(4-) + Oxalate <=> Formate + Oxalyl-CoA  (cytosol)
   Genes: C_RS13800

131. Oxalyl-CoA decarboxylase (OXCDC), EC 4.1.1.8
   H+ + Oxalyl-CoA => CO2 + Formyl-CoA(4-)  (cytosol)
   Genes: C_RS13795

132. Phosphoglycolate phosphatase (PGLYCP), EC 3.1.3.18
   2-Phosphoglycolate + H2O => Glycolate + Phosphate  (cytosol)
   Genes: C_RS19680

133. Glycolate oxidase (GLYCTO3)
   Glycolate + Menaquinone 8 => Glyoxylate + Menaquinol 8  (cytosol)
   Genes: C_RS17590 and glcF and glcE

134. Glycolate oxidase (GLYCTO4)
   2-Demethylmenaquinone 8 + Glycolate => 2-Demethylmenaquinol 8 + Glyoxylate  (cytosol)
   Genes: C_RS17590 and glcF and glcE

135. Glycolate oxidase (GLYCTO2)
   Glycolate + Ubiquinone-8 => Glyoxylate + Ubiquinol-8  (cytosol)
   Genes: C_RS17590 and glcF and glcE

136. Phytase (periplasm) (PHYTSpp)
   6 H2O + Myo-Inositol hexakisphosphate => Myo-Inositol + 6 Phosphate  (periplasm)
   Genes: C_RS05280

137. Phosphomannomutase (PMANM), EC 5.4.2.8
   D-Mannose 1-phosphate <=> D-Mannose 6-phosphate  (cytosol)
   Genes: C_RS12210

138. Mannose 6-phosphate phosphatase (MN6PP)
   H2O + D-Mannose 6-phosphate => D-Mannose + Phosphate  (cytosol)
   Genes: C_RS04285

139. Hexokinase (D-mannose:ATP) (HEX4), EC 2.7.1.1, 2.7.1.7
   ATP + D-Mannose => ADP + H+ + D-Mannose 6-phosphate  (cytosol)

140. Phosphopentomutase 2 (deoxyribose) (PPM2), EC 5.4.2.7
   2-Deoxy-D-ribose 1-phosphate <=> 2-Deoxy-D-ribose 5-phosphate  (cytosol)
   Genes: C_RS25830

141. Deoxyribose-phosphate aldolase (DRPA), EC 4.1.2.4
   2-Deoxy-D-ribose 5-phosphate => Acetaldehyde + Glyceraldehyde 3-phosphate  (cytosol)
   Genes: C_RS25820

142. Aldehyde dehydrogenase (acetaldehyde, NADP) (ALDD2y), EC 1.2.1.4, 1.2.1.-, 1.2.1.5
   Acetaldehyde + H2O + NADP+ => Acetate + 2 H+ + NADPH  (cytosol)
   Genes: C_RS20825

143. Ribose 1-phosphokinase (R1PK)
   ATP + Alpha-D-Ribose 1-phosphate => ADP + H+ + D-Ribose 1,5-bisphosphate  (cytosol)

144. Ribose-1,5-bisphosphokinase (R15BPK), EC 2.7.4.23
   ATP + D-Ribose 1,5-bisphosphate => ADP + 5-Phospho-alpha-D-ribose 1-diphosphate  (cytosol)
   Genes: phnN

145. Taurine dioxygenase (TAUDO), EC 1.14.11.17
   2-Oxoglutarate + O2 + Taurine => Aminoacetaldehyde + CO2 + H+ + Sulfite + Succinate  (cytosol)
   Genes: C_RS02205

146. L(+)-tartrate dehydratase (TARTD), EC 4.2.1.32
   L-tartrate => H2O + Oxaloacetate  (cytosol)
   Genes: C_RS18125 and C_RS18130

147. Ribose 5-phosphate phosphatase (R5PPpp)
   H2O + Alpha-D-Ribose 5-phosphate => Phosphate + D-Ribose  (periplasm)
   Genes: C_RS23880

148. UDP-N-acetyl-D-galactosamine pyrophosphohydrolase (periplasm) (UACGALPpp), EC 3.6.1.45
   H2O + UDP-N-acetyl-D-galactosamine => N-Acetyl-D-galactosamine 1-phosphate + 2 H+ + UMP  (periplasm)
   Genes: ushA [C_RS02760]

149. N-acetyl-D-galactosamine 1-phosphatase (periplasm) (ACGAL1PPpp), EC 3.1.3.10
   N-Acetyl-D-galactosamine 1-phosphate + H2O => N-Acetyl-D-galactosamine + Phosphate  (periplasm)

150. Alpha,alpha-trehalase (periplasm) (TREHpp), EC 3.2.1.28
   H2O + Trehalose => 2 D-Glucose  (periplasm)
   Genes: C_RS07725

151. UDP-N-acetyl-D-glucosamine pyrophosphohydrolase (periplasm) (UACGAMPpp), EC 3.6.1.45
   H2O + UDP-N-acetyl-D-glucosamine => N-Acetyl-D-glucosamine 1-phosphate + 2 H+ + UMP  (periplasm)
   Genes: ushA [C_RS02760]

152. N-acetyl-D-glucosamine 1-phosphatase (periplasm) (ACGAM1PPpp), EC 3.1.3.10
   N-Acetyl-D-glucosamine 1-phosphate + H2O => N-Acetyl-D-glucosamine + Phosphate  (periplasm)

153. L-rhamnose isomerase (RMI), EC 5.3.1.14
   L-Rhamnose <=> L-Rhamnulose  (cytosol)
   Genes: C_RS22935

154. Rhamnulokinase (RMK), EC 2.7.1.5
   ATP + L-Rhamnulose => ADP + H+ + L-Rhamnulose 1-phosphate  (cytosol)
   Genes: C_RS22940

155. UDP-D-glucuronate pyrophosphohydrolase (periplasm) (UGLCURPpp)
   H2O + UDP-D-glucuronate => D-Glucuronate 1-phosphate + 2 H+ + UMP  (periplasm)
   Genes: ushA [C_RS02760]

156. Glucuronate 1-phosphate phosphatase (periplasm) (GUR1PPpp)
   D-Glucuronate 1-phosphate + H2O => D-Glucuronate + Phosphate  (periplasm)

157. UDPgalactose pyrophosphohydrolase (UDPGALPpp), EC 3.6.1.45
   H2O + UDPgalactose => Alpha-D-Galactose 1-phosphate + 2 H+ + UMP  (periplasm)
   Genes: ushA [C_RS02760]

158. D-galactose 1-phosphatase (GAL1PPpp), EC 3.1.3.94
   Alpha-D-Galactose 1-phosphate + H2O => D-Galactose + Phosphate  (periplasm)
   Genes: C_RS05350

159. UDPglucose pyrophosphohydrolase (UDPGPpp), EC 3.6.1.8, 3.6.1.45, 3.6.1.9
   H2O + UDPglucose => D-Glucose 1-phosphate + 2 H+ + UMP  (periplasm)
   Genes: ushA [C_RS02760]

160. Uridine hydrolase (URIH), EC 3.2.2.3
   H2O + Uridine => D-Ribose + Uracil  (cytosol)
   Genes: rihB [C_RS12790] or C_RS03420 or rihC

161. Xylose isomerase (XYLI1), EC 5.3.1.5
   D-Xylose <=> D-Xylulose  (cytosol)
   Genes: C_RS20720

162. Xylulokinase (XYLK), EC 2.7.1.17
   ATP + D-Xylulose => ADP + H+ + D-Xylulose 5-phosphate  (cytosol)
   Genes: C_RS00350 or C_RS20715

163. Deoxyribokinase (DRBK), EC 2.7.1.15
   ATP + Deoxyribose => 2-Deoxy-D-ribose 5-phosphate + ADP + H+  (cytosol)
   Genes: C_RS01530

164. Chitobiose-6-phosphate hydrolase (CHITPH)
   Chitobiose-6-phosphate + H2O => N-Acetyl-D-glucosamine 6-phosphate + N-Acetyl-D-glucosamine  (cytosol)
   Genes: C_RS10080 Closed in the default model.

165. D Tagatose 1 phosphate kinase (TAG1PK)
   ATP + D-Tagatose-1-phosphate => ADP + H+ + D-Tagatose 1,6-biphosphate  (cytosol)
   Genes: C_RS10030

166. Arginine deiminase (ARGDr), EC 3.5.3.6
   L-Arginine + H2O => L-Citrulline + Ammonium  (cytosol)
   Genes: C_RS25265

167. Cellobiose hydrolase (CLB6PH), EC 3.2.1.86
   Cellobiose 6 phosphate => D-Glucose 6-phosphate + D-Glucose  (cytosol)
   Genes: C_RS09195

168. L-fucose isomerase (ARABDI), EC 5.3.1.3
   D Arabinose <=> D-Ribulose  (cytosol)
   Genes: C_RS15990

169. Galactosamine-6-phosphate isomerase (ACGAL6PI)
   N Acetyl D galactosamine 6 phosphate => D-Tagatose 6-phosphate  (cytosol)
   Genes: C_RS18500

170. Cellobiose hydrolase (CLBH), EC 3.2.1.21, 3.2.1.74
   Cellobiose => 2 D-Glucose  (cytosol)
   Genes: C_RS09195

171. Salicin hydrolase (SALCNH), EC 3.2.1.21
   H2O + Salicin => 2-(Hydroxymethyl)phenol + D-Glucose  (cytosol)
   Genes: C_RS09195